A compound

Properties
* Formula: C19H30O2
* Exact mass: 290.2246
* Mol weight: 290.44

Reactions
* 16alpha-Hydroxysteroid + NAD+ <=> this compound + NADH + H+ (R03226, EC 1.1.1.147)
* 16alpha-Hydroxysteroid + NADP+ <=> this compound + NADPH + H+ (R03227, EC 1.1.1.147)

Name of this compound: 16-Oxosteroid
KEGG compound C01986

Comment
* Generic compound in reaction hierarchy

Cross-references
* PubChem: 5083
* ChEBI: 47786
* J-GLOBAL: J2.734.876I
